EC 3.1.1.73: feruloyl esterase (BRENDA) (part 11 of 13)
Reaction: feruloyl-polysaccharide + H2O = ferulate + Polysaccharide

Dotsenko, G.; Tong, X.; Pilgaard, B.; Busk, P.; Lange, L. Acidic-alkaline ferulic acid esterase from Chaetomium thermophilum var. dissitum: Molecular cloning and characterization of recombinant enzyme expressed in Pichia pastoris (2016), Biocatal. Agricult. Biotechnol., 5, 48-55.
Organisms: Thermochaetoides dissita
Substrates and products: 1-naphthyl acetate + H2O -> 1-naphthol + acetic acid; 4-nitrophenyl butanoate + H2O -> 4-nitrophenol + butanoic acid; arabinoxylan + H2O -> ferulic acid + ? (product: enzyme releases ferulic acid from wheat insoluble arabinoxylan); ethyl ferulate + H2O -> ethanol + ferulic acid; methyl caffeate + H2O -> methanol + caffeic acid; methyl p-coumarate + H2O -> methanol + p-coumarate; rye grass + H2O -> ferulic acid + p-coumaric acid + ? (product: enzyme releases ferulic acid and p-coumaric acid from rye grass); wheat straw + H2O -> ferulic acid + p-coumaric acid + ? (product: enzyme releases ferulic acid and p-coumaric acid from wheat straw)
KM: 0.016 mM for methyl p-coumarate (pH 6.0, 55°C); 0.025 mM for ethyl ferulate (pH 6.0, 55°C); 0.031 mM for methyl caffeate (pH 6.0, 55°C); 0.25 mM for 1-naphthyl acetate (pH 6.0, 55°C); 0.54 mM for 4-nitrophenyl butanoate (pH 6.0, 55°C)
kcat: 3.1 s-1 for methyl caffeate (pH 6.0, 55°C); 4.1 s-1 for ethyl ferulate (pH 6.0, 55°C); 5.8 s-1 for methyl p-coumarate (pH 6.0, 55°C); 24 s-1 for 4-nitrophenyl butanoate (pH 6.0, 55°C); 32 s-1 for 1-naphthyl acetate (pH 6.0, 55°C)
kcat/KM: 99 mM-1 s-1 for methyl caffeate (pH 6.0, 55°C); 109 mM-1 s-1 for 4-nitrophenyl butanoate (pH 6.0, 55°C); 128 mM-1 s-1 for 1-naphthyl acetate (pH 6.0, 55°C); 164 mM-1 s-1 for ethyl ferulate (pH 6.0, 55°C); 363 mM-1 s-1 for methyl p-coumarate (pH 6.0, 55°C)
pH optimum: 5.5
Temperature optimum: 55 °C
Temperature range: 45-65 °C (more than 70% of maximum activity)
pH stability: 4-10 (24 h, more than 70% residual activity)
Thermal stability: 40 °C (24 h, 99% residual activity); 60 °C (24 h, 73% residual activity)
Names used: FAE

Gruninger, R.; Cote, C.; McAllister, T.; Abbott, D. Contributions of a unique beta-clamp to substrate recognition illuminates the molecular basis of exolysis in ferulic acid esterases (2016), Biochem. J., 473, 839-849.
Organisms: Anaeromyces mucronatus
Protein: fae1A (F2YCB6)
Substrates and products: methyl 4-coumarate + H2O -> methanol + 4-coumaric acid; methyl ferulate + H2O -> methanol + ferulic acid; methyl sinapinate + H2O -> methanol + sinapic acid
Specific activity: 2.29 µmol/min/mg (substrate methyl 4-coumarate, pH 7.2, 25°C); 7 µmol/min/mg (substrate methyl sinapinate, pH 7.2, 25°C); 10.6 µmol/min/mg (substrate methyl ferulate, pH 7.2, 25°C)
Variants: D190A (about 10% residual activity with methyl ferulate); F192A (about 40% residual activity with methyl ferulate); H196A (about 40% residual activity with methyl ferulate); deletion of the beta-clamp region, residues 185-199, complete loss of activity; Y119A (about 50% residual activity with methyl ferulate)
Crystal structure: structure in both the presence and absence of ferulic acid, to 1.55 and 1.6 A resolution, respectively. Fae1A adopts an alpha/beta-hydrolase fold that is structurally conserved with bacterial FAEs, and possesses a unique loop, termed the beta-clamp, that encloses the ligand. The beta-clamp may define the structural basis of exolytic activities
Names used: Fae1A

Chen, X.; Zhou, M.; Huang, Z.; Jia, G.; Liu, G.; Zhao, H. Codon optimization of Aspergillus niger feruloyl esterase and its expression in Pichia pastoris (2016), Biologia, 71, 626-631.
Organisms: Aspergillus niger
Protein: faeA (O42807)
Subunits: x *40000, SDS-PAGE
Cloning: expression in Pichia pastoris
Application: synthesis codon otimization for expression in Pichia pastoris increases enzyme yield about 6.4fold to 35.1 U/ml in shake flask cultivation
Names used: FAEA

Nieter, A.; Kelle, S.; Linke, D.; Berger, R. Feruloyl esterases from Schizophyllum commune to treat food industry side-streams (2016), Biores. Technol., 220, 38-46.
Organisms: Schizophyllum commune, Schizophyllum commune H4-8
Protein: D8QHC3, D8QHD6 [Schizophyllum commune, Schizophyllum commune H4-8]
Substrates and products: 5-O-trans-feruloyl-L-arabinofuranose + H2O -> L-arabinofuranose + ferulate (88% of the activity with methyl p-coumarate) [Schizophyllum commune]; 5-O-trans-feruloyl-L-arabinofuranose + H2O -> L-arabinofuranose + ferulate (90% of the activity with methyl p-coumarate) [Schizophyllum commune]; alpha-L-galactopyranosyl-(1->2)-beta-D-xylopyranosyl-(1->2)-5-O-trans-feruloyl-L-arabinofuranose + H2O -> alpha-L-galactopyranosyl-(1->2)-beta-D-xylopyranosyl-(1->2)-L-arabinofuranose + ferulate (93% of the activity with methyl p-coumarate) [Schizophyllum commune]; beta-D-xylopyranosyl-(1->2)-5-O-trans-feruloyl-L-arabinofuranose + H2O -> beta-D-xylopyranosyl-(1->2)-L-arabinofuranose + ferulate (96% of the activity with methyl p-coumarate) [Schizophyllum commune]; beta-D-xylopyranosyl-(1->2)-5-O-trans-feruloyl-L-arabinofuranose + H2O -> beta-D-xylopyranosyl-(1->2)-L-arabinofuranose + ferulate (97% of the activity with methyl p-coumarate) [Schizophyllum commune]; chlorogenic acid + H2O -> caffeate + quinate (11% of the activity with methyl p-coumarate) [Schizophyllum commune, Schizophyllum commune H4-8]; coffee pulp + H2O -> ferulic acid + caffeic acid + p-coumaric acid + ? [Schizophyllum commune]; D-xylopyranosyl-(1->4)-beta-D-xylopyranosyl-(1->3)-5-O-trans-feruloyl-L-arabinofuranose + H2O -> D-xylopyranosyl-(1->4)-beta-D-xylopyranosyl-(1->3)-L-arabinofuranose + ferulate (94% of the activity with methyl p-coumarate) [Schizophyllum commune]; D-xylopyranosyl-(1->4)-beta-D-xylopyranosyl-(1->3)-5-O-trans-feruloyl-L-arabinofuranose + H2O -> D-xylopyranosyl-(1->4)-beta-D-xylopyranosyl-(1->3)-L-arabinofuranose + ferulate (95% of the activity with methyl p-coumarate) [Schizophyllum commune]; destarched wheat bran + H2O -> ferulic acid + ? [Schizophyllum commune, Schizophyllum commune H4-8]; ethyl ferulate + H2O -> ethanol + ferulate (62% of the activity with methyl p-coumarate) [Schizophyllum commune]; ethyl ferulate + H2O -> ethanol + ferulate (70% of the activity with methyl p-coumarate) [Schizophyllum commune]; methyl 4-hydroxybenzoate + H2O -> methanol + 4-hydroxybenzoate (27% of the activity with methyl p-coumarate) [Schizophyllum commune, Schizophyllum commune H4-8]; methyl 4-hydroxybenzoate + H2O -> methanol + 4-hydroxybenzoate (31% of the activity with methyl p-coumarate) [Schizophyllum commune, Schizophyllum commune H4-8]; methyl caffeate + H2O -> methanol + caffeate (47% of the activity with methyl p-coumarate) [Schizophyllum commune]; methyl caffeate + H2O -> methanol + caffeate (50% of the activity with methyl p-coumarate) [Schizophyllum commune]; methyl ferulate + H2O -> methanol + ferulate (65% of the activity with methyl p-coumarate) [Schizophyllum commune]; methyl ferulate + H2O -> methanol + ferulate (72% of the activity with methyl p-coumarate) [Schizophyllum commune]; methyl p-coumarate + H2O -> methanol + p-coumarate [Schizophyllum commune]; enzyme preferably hydrolyzes feruloylated saccharides with ferulic acid esterified to the O-5 position of arabinose residues and shows an ability to hydrolyze benzoic acid esters [Schizophyllum commune, Schizophyllum commune H4-8]; sugar beet pectin + H2O -> ferulic acid + ? [Schizophyllum commune, Schizophyllum commune H4-8]
KM: 0.044 mM for methyl 4-hydroxybenzoate (pH 7.5, 37°C) [Schizophyllum commune]; 0.059 mM for methyl 4-hydroxybenzoate (pH 7.5, 37°C) [Schizophyllum commune]; 0.114 mM for chlorogenic acid (pH 7.5, 37°C) [Schizophyllum commune]; 0.123 mM for methyl caffeate (pH 7.5, 37°C) [Schizophyllum commune]; 0.124 mM for methyl caffeate (pH 7.5, 37°C) [Schizophyllum commune]; 0.131 mM for chlorogenic acid (pH 7.5, 37°C) [Schizophyllum commune]; 0.137 mM for methyl p-coumarate (pH 7.5, 37°C) [Schizophyllum commune]; 0.147 mM for methyl ferulate (pH 7.5, 37°C) [Schizophyllum commune]; 0.151 mM for methyl p-coumarate (pH 7.5, 37°C) [Schizophyllum commune]; 0.16 mM for methyl ferulate (pH 7.5, 37°C) [Schizophyllum commune]
kcat: 6.6 s-1 for chlorogenic acid (pH 7.5, 37°C) [Schizophyllum commune]; 7.5 s-1 for chlorogenic acid (pH 7.5, 37°C) [Schizophyllum commune]; 11.2 s-1 for methyl 4-hydroxybenzoate (pH 7.5, 37°C) [Schizophyllum commune]; 12.5 s-1 for methyl 4-hydroxybenzoate (pH 7.5, 37°C) [Schizophyllum commune]; 34.1 s-1 for methyl caffeate (pH 7.5, 37°C) [Schizophyllum commune]; 38.4 s-1 for methyl caffeate (pH 7.5, 37°C) [Schizophyllum commune]; 51 s-1 for methyl ferulate (pH 7.5, 37°C) [Schizophyllum commune]; 54.7 s-1 for methyl ferulate (pH 7.5, 37°C) [Schizophyllum commune]; 91.4 s-1 for methyl p-coumarate (pH 7.5, 37°C) [Schizophyllum commune]; 105.1 s-1 for methyl p-coumarate (pH 7.5, 37°C) [Schizophyllum commune]
kcat/KM: 57.3 mM-1 s-1 for chlorogenic acid (pH 7.5, 37°C) [Schizophyllum commune]; 58.2 mM-1 s-1 for chlorogenic acid (pH 7.5, 37°C) [Schizophyllum commune]; 210 mM-1 s-1 for methyl 4-hydroxybenzoate (pH 7.5, 37°C) [Schizophyllum commune]; 257.2 mM-1 s-1 for methyl 4-hydroxybenzoate (pH 7.5, 37°C) [Schizophyllum commune]; 275.1 mM-1 s-1 for methyl caffeate (pH 7.5, 37°C) [Schizophyllum commune]; 310.6 mM-1 s-1 for methyl caffeate (pH 7.5, 37°C) [Schizophyllum commune]; 319.2 mM-1 s-1 for methyl ferulate (pH 7.5, 37°C) [Schizophyllum commune]; 372.6 mM-1 s-1 for methyl ferulate (pH 7.5, 37°C) [Schizophyllum commune]; 666.2 mM-1 s-1 for methyl p-coumarate (pH 7.5, 37°C) [Schizophyllum commune]; 696.3 mM-1 s-1 for methyl p-coumarate (pH 7.5, 37°C) [Schizophyllum commune]
Cloning: expression in Pichia pastoris [Schizophyllum commune]
Names used: FaeD1 [Schizophyllum commune]; FaeD2 [Schizophyllum commune]; SCHCODRAFT_60993 [Schizophyllum commune]; SCHCODRAFT_61055 [Schizophyllum commune]

Watanabe, M.; Yoshida, E.; Fukada, H.; Inoue, H.; Tokura, M.; Ishikawa, K. Characterization of a feruloyl esterase B from Talaromyces cellulolyticus (2015), Biosci. Biotechnol. Biochem., 79, 1845-1851.
Organisms: Talaromyces pinophilus
Protein: A0A0A8IBI1
Substrates and products: 4-nitrophenyl acetate + H2O -> 4-nitrophenol + acetate; 4-nitrophenyl ferulate + H2O -> 4-nitrophenol + ferulate; bagasse + H2O -> ? + ferulate + p-coumarate; methyl ferulate + H2O -> methanol + ferulate; rice husk + H2O -> ? + ferulate + p-coumarate
KM: 0.5 mM for 4-nitrophenyl ferulate (pH 6.0, 50°C); 0.8 mM for methyl ferulate (pH 6.0, 50°C); 3.7 mM for 4-nitrophenyl acetate (pH 6.0, 50°C)
kcat: 15.3 s-1 for 4-nitrophenyl acetate (pH 6.0, 50°C); 20.9 s-1 for methyl ferulate (pH 6.0, 50°C); 23.1 s-1 for 4-nitrophenyl ferulate (pH 6.0, 50°C)
kcat/KM: 4.1 mM-1 s-1 for 4-nitrophenyl acetate (pH 6.0, 50°C); 24.5 mM-1 s-1 for methyl ferulate (pH 6.0, 50°C); 40.5 mM-1 s-1 for 4-nitrophenyl ferulate (pH 6.0, 50°C)
Specific activity: 9.63 µmol/min/mg (substrate 4-nitrophenyl ferulate, pH 6.0, 50°C)
pH range: 4.5-6.5
Temperature optimum: 65 °C
Thermal stability: 70 °C (melting temperature)
Names used: FAEB; feruloyl esterase B

Kelle, S.; Nieter, A.; Krings, U.; Zelena, K.; Linke, D.; Berger, R. Heterologous production of a feruloyl esterase from Pleurotus sapidus synthesizing feruloyl-saccharide esters (2015), Biotechnol. Appl. Biochem., 63, 852-862.
Organisms: Pleurotus sapidus
Substrates and products: 5-O-trans-feruloyl-L-arabinofuranose + H2O -> ferulic acid + L-arabinofuranose (83% of the activity with beta-D-xylopyranosyl-(1->2)-5-O-trans-feruloyl-L-arabinofuranose); alpha-L-galactopyranosyl-(1->2)-beta-D-xylopyranosyl-(1->2)-5-O-trans-feruloyl-L-arabinofuranose -> ferulic acid + alpha-L-galactopyranosyl-(1->2)-beta-D-xylopyranosyl-(1->2)-L-arabinofuranose (48% of the activity with beta-D-xylopyranosyl-(1->2)-5-O-trans-feruloyl-L-arabinofuranose); beta-D-xylopyranosyl-(1->2)-5-O-trans-feruloyl-L-arabinofuranose + H2O -> ferulic acid + beta-D-xylopyranosyl-(1->2)-L-arabinofuranose; ferulic acid ethyl ester + H2O -> ferulic acid + ethanol (62% of the activity with beta-D-xylopyranosyl-(1->2)-5-O-trans-feruloyl-L-arabinofuranose); ferulic acid methyl ester + H2O -> ferulic acid + methanol (61% of the activity with beta-D-xylopyranosyl-(1->2)-5-O-trans-feruloyl-L-arabinofuranose); enzyme additionally catalyzes transferulation using methyl ferulate as a ferulic acid donor and glucose, fructose, or galactose as acceptor, leading to two ferulated monosaccharide anomers each; sinapinic acid methyl ester + H2O -> sinapinic acid + methanol (22% of the activity with beta-D-xylopyranosyl-(1->2)-5-O-trans-feruloyl-L-arabinofuranose); wheat bran + H2O -> ferulic acid + ?
KM: 0.227 mM for beta-D-xylopyranosyl-(1->2)-5-O-trans-feruloyl-L-arabinofuranose (pH 5.0, 37°C); 0.427 mM for ferulic acid methyl ester (pH 5.0, 37°C)
kcat: 1.2 s-1 for ferulic acid methyl ester (pH 5.0, 37°C); 1.96 s-1 for beta-D-xylopyranosyl-(1->2)-5-O-trans-feruloyl-L-arabinofuranose (pH 5.0, 37°C)
kcat/KM: 2.81 mM-1 s-1 for ferulic acid methyl ester (pH 5.0, 37°C); 8.64 mM-1 s-1 for beta-D-xylopyranosyl-(1->2)-5-O-trans-feruloyl-L-arabinofuranose (pH 5.0, 37°C)
Specific activity: 1397 µmol/min/mg (substrate 5-O-trans-feruloyl-L-arabinofuranose, pH 5.0, 37°C); 1681 µmol/min/mg (substrate beta-D-xylopyranosyl-(1->2)-5-O-trans-feruloyl-L-arabinofuranose, pH 5.0, 37°C)
Localisation: extracellular
pH optimum: 5
pH range: 3-8 (no activity below or above)
Temperature optimum: 50 °C
Thermal stability: 20-40 °C (stable for 1 h)
Cloning: expression in Escherichia coli and Pichia pastoris
Names used: Est1

Kang, L.; Bai, Y.; Cai, Y.; Zheng, X. Discovery of novel feruloyl esterase activity of BioH in Escherichia coli BL21(DE3) (2016), Biotechnol. Lett., 38, 1009-1013.
Organisms: Escherichia coli
Protein: cf. EC 3.1.1.85
Substrates and products: ferulic acid ethyl ester + H2O -> ferulic acid + ethanol; ferulic acid methyl ester + H2O -> ferulic acid + methanol; enzyme additionally acts as pimeloyl-[acyl-carrier protein] methyl ester esterase, reaction of EC 3.1.1.85, and to cleave esters such as vinyl laurate, propyl acetate, 1-naphthyl acetate, methyl alpha-bromophenylacetate; p-coumaric acid methyl ester + H2O -> p-coumaric acid + methanol
KM: 0.5 mM for ferulic acid ethyl ester (pH 8.8, 40°C); 1.8 mM for ferulic acid methyl ester (pH 8.8, 40°C); 3.1 mM for p-coumaric acid methyl ester (pH 8.8, 40°C)
kcat: 0.9 s-1 for ferulic acid ethyl ester (pH 8.8, 40°C); 1.5 s-1 for ferulic acid methyl ester (pH 8.8, 40°C); 8.1 s-1 for p-coumaric acid methyl ester (pH 8.8, 40°C)
kcat/KM: 0.9 mM-1 s-1 for ferulic acid methyl ester (pH 8.8, 40°C); 2 mM-1 s-1 for ferulic acid ethyl ester (pH 8.8, 40°C); 2.7 mM-1 s-1 for p-coumaric acid methyl ester (pH 8.8, 40°C)
Names used: BioH

Perez-Rodriguez, N.; Moreira, C.; Torrado Agrasar, A.; Dominguez, J. Feruloyl esterase production by Aspergillus terreus CECT 2808 and subsequent application to enzymatic hydrolysis (2016), Enzyme Microb. Technol., 91, 52-58.
Organisms: Aspergillus terreus, Aspergillus terreus CECT 2808
Application: degradation (ferulic acid esterase activity in the enzymatic extracts of Aspergillus terreus grown on corn cob are higher than those after growth on vine trimming shoots. The enzymatic extracts produced on vine trimming shoots demonstrate a better performance for ferulic acid release from both corn cob (2.05 mg/g) and vine trimming shoots (0.19 mg/g), probably because of the higher xylanase/Fferulic acid esterase ratio determined in vine trimming extraxct) [Aspergillus terreus]

Cao, L.; Chen, R.; Xie, W.; Liu, Y. Enhancing the thermostability of feruloyl esterase EstF27 by directed evolution and the underlying structural basis (2015), J. Agric. Food Chem., 63, 8225-8233.
Organisms: uncultured bacterium
Protein: E7DJY5
Substrates and products: 4-nitrophenyl ferulate + H2O -> ferulic acid + 4-nitrophenol
KM: 0.36 mM for 4-nitrophenyl ferulate (mutant T27I/S84L/V161I/H195L/G243C/A259V, pH 7.0, 40°C); 0.42 mM for 4-nitrophenyl ferulate (mutant T27I/S84L/V161I/H195L/G243C/A259V, pH 7.0, 65°C)
kcat: 18.9 s-1 for 4-nitrophenyl ferulate (mutant T27I/S84L/V161I/H195L/G243C/A259V, pH 7.0, 40°C); 32.2 s-1 for 4-nitrophenyl ferulate (mutant T27I/S84L/V161I/H195L/G243C/A259V, pH 7.0, 65°C)
kcat/KM: 52.4 mM-1 s-1 for 4-nitrophenyl ferulate (mutant T27I/S84L/V161I/H195L/G243C/A259V, pH 7.0, 40°C); 76.6 mM-1 s-1 for 4-nitrophenyl ferulate (mutant T27I/S84L/V161I/H195L/G243C/A259V, pH 7.0, 65°C)
Variants: T27I/S84L/V161I/G243C (mutant displays significantly improved thermostability); T27I/S84L/V161I/H195L/G243C/A259V (mutant displays significantly improved thermostability)
Temperature optimum: 40 °C (wild-type); 60 °C (mutant T27I/S84L/V161I/G243C); 65 °C (mutant T27I/S84L/V161I/H195L/G243C/A259V)
Thermal stability: 55 °C (half-life of wild-type 0.5 h, mutant T27I/S84L/V161I/G243C 70 h, mutant T27I/S84L/V161I/H195L/G243C/A259V 1680 h, respectively); 65 °C (half-life of mutant T27I/S84L/V161I/G243C 4 h, mutant T27I/S84L/V161I/H195L/G243C/A259V 140 h, respectively)
Storage: 25°C, storage for 150 days, the activity of mutant T27I/S84L/V161I/H195L/G243C/A259V remains almost constant (100.5%), whereas that of the wild-type is only 21.2%
Names used: EstF27

Long, L.; Ding, D.; Han, Z.; Zhao, H.; Lin, Q.; Ding, S. Thermotolerant hemicellulolytic and cellulolytic enzymes from Eupenicillium parvum 4-14 display high efficiency upon release of ferulic acid from wheat bran (2016), J. Appl. Microbiol., 121, 422-434.
Organisms: Penicillium parvum, Penicillium parvum 4-14
Substrates and products: destarched wheat bran + H2O -> ferulic acid + ? [Penicillium parvum, Penicillium parvum 4-14]
Inhibitors (-): Mn2+ (69% residual activity) [Penicillium parvum]; Zn2+ (67% residual activity) [Penicillium parvum]
Specific activity: 5.25 µmol/min/mg (pH 4.5, 45°C) [Penicillium parvum]
pH optimum: 4.5-5 [Penicillium parvum]
Temperature optimum: 55 °C [Penicillium parvum]
Thermal stability: 55 °C (rapid inactivation above) [Penicillium parvum]
Application: degradation (maximum (76.8%) of total alkali-extractable ferulic acid is released from destarched wheat bran by the fungal enzyme system consisting of carboxymethyl cellulase, xylanase, beta-glucosidase, filter paper cellulase and ferulic acid esterase of Eupenicillium parvum 4-14) [Penicillium parvum]

Goldbeck, R.; Goncalves, T.; Damasio, A.; Brenelli, L.; Wolf, L.; Paixao, D.; Rocha, G.; Squina, F. Effect of hemicellulolytic enzymes to improve sugarcane bagasse saccharification and xylooligosaccharides production (2016), J. Mol. Catal. B, 131, 36-46.
Organisms: Acetivibrio thermocellus, Acetivibrio thermocellus ATCC 27405
Cloning: expression in Emericella nidulans [Acetivibrio thermocellus]
Application: degradation (the endo-1,4-xylanase XynC11 from Penicillium funiculosum (CAC15487)and the feruloyl esterase CE1 from Clostridium thermocellum effectively break down hemicellulose from pretreated sugarcane bagasse (up to 65%), along with the production of xylooligosaccharides GH11 and CE1 can improve biomasssaccharification by cellulases. Treatment with these two enzymes followed by a commercial cellulase cocktail increases saccharification of pretreated lignocellulose by 24%) [Acetivibrio thermocellus]
Names used: CE1 [Acetivibrio thermocellus]

Buanafina, M.M.; Dalton, S.; Langdon, T.; Timms-Taravella, E.; Shearer, E.A.; Morris, P. Functional co-expression of a fungal ferulic acid esterase and a beta-1,4 endoxylanase in Festuca arundinacea (tall fescue) modifies post-harvest cell wall deconstruction (2015), Planta, 242, 97-111.
Organisms: Aspergillus niger
Function: physiological function (coexpression of vacuole- or apoplast-targeted ferulic acid esterase from Aspergillus niger and senescence-induced and apoplast-targeted beta-1,4 endo-xylanase from Trichoderma reesei in Festuca arundinacea. Xylanase activity in senescent leaves increases and ferulic acid esterase activity decreases after tillering. Plants coexpressing both enzymes in the apoplast, with the lowest levels of ferulate monomers and dimers and the lowest levels of cell wall arabinoxylans, release ten times more cell wall hydroxycinnamic acids and five times more arabinoxylan from the cell wall on autodigestion compared to expression of ferulic acid esterase or xylanase alone. These plants also show a 31% increase in cellulase-mediated release of reducing sugars, a 5% point increase in in vitro dry matter digestibility and a 23% increase in acetyl bromide-soluble lignin. Plant growth is adversely affected by expressing ferulic acid esterase in the apoplast, giving plants with narrower shorted leaves, and a 71% decrease in biomass)
Names used: FAEA

Yin, X.; Hu, D.; Li, J.; He, Y.; Zhu, T.; Wu, M. Contribution of disulfide bridges to the thermostability of a type a feruloyl esterase from Aspergillus usamii (2015), PLoS ONE, 10, e0126864.
Organisms: Aspergillus usamii
Protein: faeA (V5TEY2)
Substrates and products: ferulic acid 4-nitrophenyl ester + H2O -> ferulic acid + 4-nitrophenol
KM: 3.62 mM for ferulic acid 4-nitrophenyl ester (wild-type, pH 5.5, 40°C); 5.98 mM for ferulic acid 4-nitrophenyl ester (mutant A126C/N152C, pH 5.5, 40°C)
kcat: 135 s-1 for ferulic acid 4-nitrophenyl ester (wild-type, pH 5.5, 40°C); 213 s-1 for ferulic acid 4-nitrophenyl ester (mutant A126C/N152C, pH 5.5, 40°C)
kcat/KM: 35.68 mM-1 s-1 for ferulic acid 4-nitrophenyl ester (mutant A126C/N152C, pH 5.5, 40°C); 37.25 mM-1 s-1 for ferulic acid 4-nitrophenyl ester (wild-type, pH 5.5, 40°C)
Variants: A126C/N152C (introduction of a disulfide bridge, increase of temperature optimum by 6°C and increase in thermal inactivation half-live)
Subunits: x * 36000, SDS-PAGE
Molecular weight: 36000 Da (x * 36000, SDS-PAGE)
Temperature optimum: 45 °C (wild-type); 51 °C (mutant A126C/N152C)
Thermal stability: 55 °C (half-life of wild-type 15 min, of mutant A126C/N152C 188 min, respectively); 60 °C (half-life of wild-type 4 min, of mutant A126C/N152C 40 min, respectively)
Cloning: expression in Pichia pastoris
Names used: FAEA

Li, J.; Pei, X.; Zhang, S.; Wu, Z. Improving the thermostability of feruloyl esterase by DNA shuffling and site-directed mutagenesis (2015), Process Biochem., 50, 1783-1787.
Organisms: Aspergillus flavus, Aspergillus niger, Aspergillus terreus, Aspergillus terreus NIH 2624, Penicillium chrysogenum
Protein: FaeA (R9UUB4) [Aspergillus flavus]; faeA (O42807) [Aspergillus niger]; faeA (Q0CBM7) [Aspergillus terreus, Aspergillus terreus NIH 2624]; S5Q8E1 [Penicillium chrysogenum]
Variants: generation of a chimeric library from four homologous FAEs originated from fungi by a DNA shuffling strategy. Chimeras contain DNA fragments encoding the wild-type FaeA from Aspergillus terreus, FaeA from Penicillium chrysogenum and FaeA from Aspergillus flavus, as well as the M11 mutant of FaeA from Aspergillus niger. Chimeras with enhanced thermal stability contain segments from 3 or 4 of the parental enzymes. The half-lives of inactivation of the chimeras at 65°C are increased by up to 22 fold when compared to the most stable parental FAE. The release of ferulic acid from steam-exploded corn stalk using the best chimera is enhanced by 12.8fold when compared to the best parental FAE [Aspergillus niger, Aspergillus terreus, Penicillium chrysogenum, Aspergillus flavus]
Names used: FAEA [Aspergillus niger, Aspergillus terreus, Aspergillus flavus]; XM 001217492 [Aspergillus terreus]

Zhang, S.; Wang, L.; Liu, Y.; Zhai, H.; Cai, J.; Hu, Y. Expression of feruloyl esterase A from Aspergillus terreus and its application in biomass degradation (2015), Protein Expr. Purif., 115, 153-157.
Organisms: Aspergillus terreus
Protein: A0A068FNL1
Substrates and products: ferulic acid methyl ester + H2O -> ferulic acid + methanol; p-coumaric acid methyl ester + H2O -> p-coumaric acid + methanol; sinapic acid methyl ester + H2O -> sinapic acid + methanol
KM: 0.29 mM for sinapic acid methyl ester (pH 5.0, 40°C); 0.38 mM for p-coumaric acid methyl ester (pH 5.0, 40°C); 0.61 mM for ferulic acid methyl ester (pH 5.0, 40°C)
kcat: 0.31 s-1 for p-coumaric acid methyl ester (pH 5.0, 40°C); 0.94 s-1 for sinapic acid methyl ester (pH 5.0, 40°C); 2.6 s-1 for ferulic acid methyl ester (pH 5.0, 40°C)
kcat/KM: 0.81 mM-1 s-1 for p-coumaric acid methyl ester (pH 5.0, 40°C); 3.23 mM-1 s-1 for sinapic acid methyl ester (pH 5.0, 40°C); 4.25 mM-1 s-1 for ferulic acid methyl ester (pH 5.0, 40°C)
Post-translational modification: glycoprotein
Subunits: x * 40000 and x * 37000, differently glycosylated forms, x * 27000, deglycosylated form
Molecular weight: 27000 Da; 37000 Da; 40000 Da
pH optimum: 5
pH range: 4.5-5.5 (more than 90% of maximum activity)
Temperature optimum: 50 °C
Cloning: expression in Pichia pastoris
Application: degradation (the hydrolysis of corn stalk and corncob by xylanase from Aspergillus niger can be significantly improved in concert with recombinant FaeA)

Dotsenko, G.; Tong, X.; Pilgaard, B.; Busk, P.; Lange, L. Acidic-alkaline ferulic acid esterase from Chaetomium thermophilum var. dissitum Molecular cloning and characterization of recombinant enzyme expressed in Pichia pastoris (2016), Biocatal. Agricult. Biotechnol., 5, 48-55 .
Organisms: Thermochaetoides dissita
Protein: A0A1B1LML0
Substrates and products: 1-naphthyl acetate + H2O -> 1-naphthol + acetate; 4-nitrophenyl acetate + H2O -> 4-nitrophenol + acetate; 4-nitrophenyl butanoate + H2O -> 4-nitrophenol + butanoate; 4-nitrophenyl ferulate + H2O -> 4-nitrophenol + ferulate; arabinoxylan + H2O -> ferulic acid + ?; ethyl ferulate + H2O -> ethanol + ferulate; methyl caffeate + H2O -> methanol + caffeate; methyl p-coumarate + H2O -> methanol + p-coumarate; Fae is active towards synthetic esters of ferulic, p-coumaric, and caffeic acids, as well as towards wide range of 4-nitrophenyl substrates; rye grass + H2O -> ferulic acid + p-coumaric acid + ?; wheat straw + H2O -> ferulic acid + p-coumaric acid + ?
KM: 0.016 mM for methyl p-coumarate (pH 6.0, 55°C); 0.025 mM for ethyl ferulate (pH 6.0, 55°C); 0.031 mM for methyl caffeate (pH 6.0, 55°C); 0.25 mM for 1-naphthyl acetate (pH 6.0, 55°C); 0.54 mM for 4-nitrophenyl butanoate (pH 6.0, 55°C); 0.7 mM for 4-nitrophenyl acetate (pH 6.0, 55°C); 0.8 mM for 4-nitrophenyl ferulate (pH 6.0, 55°C)
kcat: 3.1 s-1 for methyl caffeate (pH 6.0, 55°C); 4.1 s-1 for ethyl ferulate (pH 6.0, 55°C); 5.8 s-1 for methyl p-coumarate (pH 6.0, 55°C); 24 s-1 for 4-nitrophenyl ferulate (pH 6.0, 55°C); 32 s-1 for 1-naphthyl acetate (pH 6.0, 55°C); 59 s-1 for 4-nitrophenyl butanoate (pH 6.0, 55°C); 60 s-1 for 4-nitrophenyl acetate (pH 6.0, 55°C)
kcat/KM: 30 mM-1 s-1 for 4-nitrophenyl ferulate (pH 6.0, 55°C); 86 mM-1 s-1 for 4-nitrophenyl acetate (pH 6.0, 55°C); 99 mM-1 s-1 for methyl caffeate (pH 6.0, 55°C); 109 mM-1 s-1 for 4-nitrophenyl butanoate (pH 6.0, 55°C); 128 mM-1 s-1 for 1-naphthyl acetate (pH 6.0, 55°C); 164 mM-1 s-1 for ethyl ferulate (pH 6.0, 55°C); 363 mM-1 s-1 for methyl p-coumarate (pH 6.0, 55°C)
Subunits: x * 29600, calculated, x * 30000, SDS-PAGE
pH optimum: 6
pH range: 5-8 (more than 80% of maximal activity)
Temperature optimum: 55 °C
Temperature range: 45-65 °C (more than 70% of the maximal activity)
pI: 6.8 (calculated)
pH stability: 4-10 (4°C, 24 h, 70% residual activity)
Thermal stability: 40 °C (24 h, 99% residual activity); 50 °C (24 h, 98% residual activity); 60 °C (24 h, 73% residual activity)
Cloning: expression in Pichia pastoris KM71H.
Names used: FAE; ferulic acid esterase

Chi, D.; Giap, V.; Anh, L.; Nghi, D. Feruloyl esterase from Alternaria tenuissima that hydrolyses lignocellulosic material to release hydroxycinnamic acids (2017), Appl. Biochem. Microbiol., 53, 654-660 .
Organisms: Alternaria tenuissima
Substrates and products: ethyl ferulate + H2O -> ferulate + ethanol; methyl ferulate + H2O -> ferulate + methanol; methyl p-coumarate + H2O -> p-coumarate + methanol; methyl sinapate + H2O -> sinapate + methanol; enzyme directly hydrolyzes native lignocellulosic raw materials. A synergistic effect is observed by enzymatic treatment in combination with cellulase/xylanase and acetyl esterase; wood meal + H2O -> ferulic acid + hydroxycinnamic acid + ?
KM: 0.0506 mM for methyl p-coumarate (pH 6.0, 37°C); 0.0614 mM for methyl ferulate (pH 6.0, 37°C); 0.1005 mM for ethyl ferulate (pH 6.0, 37°C); 0.1606 mM for methyl sinapate (pH 6.0, 37°C)
kcat: 1 s-1 for methyl sinapate (pH 6.0, 37°C); 7.5 s-1 for methyl p-coumarate (pH 6.0, 37°C); 19.9 s-1 for methyl ferulate (pH 6.0, 37°C); 25.9 s-1 for ethyl ferulate (pH 6.0, 37°C)
kcat/KM: 6.3 mM-1 s-1 for methyl sinapate (pH 6.0, 37°C); 150 mM-1 s-1 for methyl p-coumarate (pH 6.0, 37°C); 260 mM-1 s-1 for ethyl ferulate (pH 6.0, 37°C); 310 mM-1 s-1 for methyl ferulate (pH 6.0, 37°C)
Specific activity: 11.2 µmol/min/mg (substrate methyl ferulate, pH 6.0, 37°C)
Localisation: extracellular
Source tissue: culture filtrate
Subunits: x * 30300, SDS-PAGE
pH optimum: 6-7
pH range: 9 (85% of maximum activity)
Temperature optimum: 45-50 °C
pH stability: 4 (2 h, 30% residual activity); 7 (2 h, 97% residual activity); 8 (2 h, 91% residual activity)
Thermal stability: 40 °C (8 h, 50% residual activity); 60 °C (2 h, 50% residual activity)
Purification: purification from culture filtrate

Uraji, M.; Tamura, H.; Mizohata, E.; Arima, J.; Wan, K.; Ogawa, K.; Inoue, T.; Hatanaka, T. Loop of Streptomyces feruloyl esterase plays an important role in the enzymes catalyzing the release of ferulic acid from biomass (2018), Appl. Environ. Microbiol., 84, e02300 .
Organisms: Streptomyces cinnamoneus, Streptomyces cinnamoneus NBRC 12852, Streptomyces sp. TH-2
Protein: A0A0M4UW33 [Streptomyces cinnamoneus, Streptomyces cinnamoneus NBRC 12852]; A0A1E1FNX1 [Streptomyces sp. TH-2]
Substrates and products: ethyl ferulate + H2O -> ferulate + ethanol [Streptomyces cinnamoneus, Streptomyces sp. TH-2, Streptomyces cinnamoneus NBRC 12852]; methyl ferulate + H2O -> ferulate + methanol [Streptomyces cinnamoneus, Streptomyces sp. TH-2, Streptomyces cinnamoneus NBRC 12852]; methyl sinapinate + H2O -> sinapinate + methanol [Streptomyces cinnamoneus, Streptomyces sp. TH-2, Streptomyces cinnamoneus NBRC 12852]
KM: 1.63 mM for methyl sinapinate (wild-type, pH not specified in the publication, 50°C) [Streptomyces sp. TH-2]; 2-77 mM for methyl sinapinate (mutant 18PG, pH not specified in the publication, 50°C) [Streptomyces sp. TH-2]; 2.56 mM for methyl sinapinate (pH not specified in the publication, 50°C) [Streptomyces cinnamoneus]; 2.77 mM for methyl ferulate (mutant 18PG, pH not specified in the publication, 50°C) [Streptomyces sp. TH-2]; 3.72 mM for methyl ferulate (pH not specified in the publication, 50°C) [Streptomyces cinnamoneus]; 4.13 mM for ethyl ferulate (mutant 18PG, pH not specified in the publication, 50°C) [Streptomyces sp. TH-2]; 4.44 mM for ethyl ferulate (wild-type, pH not specified in the publication, 50°C) [Streptomyces sp. TH-2]; 5.59 mM for ethyl ferulate (pH not specified in the publication, 50°C) [Streptomyces cinnamoneus]; 9.66 mM for methyl ferulate (wild-type, pH not specified in the publication, 50°C) [Streptomyces sp. TH-2]
kcat: 0.0008 s-1 for methyl sinapinate (wild-type, pH not specified in the publication, 50°C) [Streptomyces sp. TH-2]; 0.0017 s-1 for methyl sinapinate (pH not specified in the publication, 50°C) [Streptomyces cinnamoneus]; 0.0027 s-1 for ethyl ferulate (wild-type, pH not specified in the publication, 50°C) [Streptomyces sp. TH-2]; 0.0045 s-1 for methyl ferulate (wild-type, pH not specified in the publication, 50°C) [Streptomyces sp. TH-2]; 0.0145 s-1 for methyl ferulate (mutant 18PG, pH not specified in the publication, 50°C) [Streptomyces sp. TH-2]; 0.0283 s-1 for methyl ferulate (pH not specified in the publication, 50°C) [Streptomyces cinnamoneus]; 0.0422 s-1 for ethyl ferulate (pH not specified in the publication, 50°C) [Streptomyces cinnamoneus]; 0.073 s-1 for ethyl ferulate (mutant 18PG, pH not specified in the publication, 50°C) [Streptomyces sp. TH-2]; 0.0732 s-1 for methyl sinapinate (mutant 18PG, pH not specified in the publication, 50°C) [Streptomyces sp. TH-2]
kcat/KM: 0.00047 mM-1 s-1 for methyl ferulate (wild-type, pH not specified in the publication, 50°C) [Streptomyces sp. TH-2]; 0.0006 mM-1 s-1 for methyl sinapinate (pH not specified in the publication, 50°C) [Streptomyces cinnamoneus]; 0.0006 mM-1 s-1 for methyl sinapinate (wild-type, pH not specified in the publication, 50°C) [Streptomyces sp. TH-2]; 0.00062 mM-1 s-1 for ethyl ferulate (wild-type, pH not specified in the publication, 50°C) [Streptomyces sp. TH-2]; 0.00528 mM-1 s-1 for methyl ferulate (mutant 18PG, pH not specified in the publication, 50°C) [Streptomyces sp. TH-2]; 0.0076 mM-1 s-1 for ethyl ferulate (pH not specified in the publication, 50°C) [Streptomyces cinnamoneus]; 0.0077 mM-1 s-1 for methyl ferulate (pH not specified in the publication, 50°C) [Streptomyces cinnamoneus]; 0.0177 mM-1 s-1 for ethyl ferulate (mutant 18PG, pH not specified in the publication, 50°C) [Streptomyces sp. TH-2]; 0.0427 mM-1 s-1 for methyl sinapinate (mutant 18PG, pH not specified in the publication, 50°C) [Streptomyces sp. TH-2]
Variants: D214A (mutation within catalytic triad, complete loss of activity) [Streptomyces cinnamoneus]; H268A (mutation within catalytic triad, complete loss of activity) [Streptomyces cinnamoneus]; construction of chimeric proteins by RIBS in vivo DNA shuffling of the feruloyl esterase genes of strains Streptomyces cinnamoneus NBRC 12852 and Streptomyces cinnamoneus TH-2. A domain comprised of residues 140 to 154 is crucial for the catalytic activity of isoform EstA [Streptomyces cinnamoneus]; construction of chimeric proteins by RIBS in vivo DNA shuffling of the feruloyl esterase genes of strains Streptomyces cinnamoneus NBRC 12852 and Streptomyces cinnamoneus TH-2. insertion of residues Pro and Gly between residues Asn-152 and Ala-153, i.e. mutant 18PG, leads to increased activity with substrates methyl ferulate and methyl sinapinate [Streptomyces sp. TH-2]; S191A (mutation within catalytic triad, complete loss of activity) [Streptomyces cinnamoneus]
pH optimum: 6.5 (and 8.0) [Streptomyces cinnamoneus, Streptomyces sp. TH-2]; 8 (and 6.5) [Streptomyces cinnamoneus, Streptomyces sp. TH-2]
Temperature optimum: 45 °C [Streptomyces cinnamoneus, Streptomyces sp. TH-2]
Thermal stability: 60 °C (30 min, complete loss of activity) [Streptomyces cinnamoneus, Streptomyces sp. TH-2]
Names used: EstA [Streptomyces cinnamoneus]; R18 [Streptomyces cinnamoneus]; TH2-18 [Streptomyces sp. TH-2]